A KEGG ortholog group

Functional classification:
KEGG Orthology (KO) > Not Included in Pathway or Brite > Unclassified: signaling and cellular processes > Signaling proteins

The ortholog described above: olfactomedin-like protein 1/3
KEGG ortholog K25448
Symbol: OLFML1_3

Genes in model organisms:
Homo sapiens (human): OLFML1, OLFML3
Mus musculus (house mouse): Olfml1, Olfml3
Rattus norvegicus (rat): Olfml3, Olfml1
Danio rerio (zebrafish): olfml1, olfml3b, olfml3a

References:
Wan B et al. hOLFML1, a novel secreted glycoprotein, enhances the proliferation of human cancer cell lines in vitro. FEBS Lett 582:3185-92 (2008) doi:10.1016/j.febslet.2008.08.009
Zeng LC et al. hOLF44, a secreted glycoprotein with distinct expression pattern, belongs to an uncharacterized olfactomedin-like subfamily newly identified by phylogenetic analysis. FEBS Lett 571:74-80 (2004) doi:10.1016/j.febslet.2004.06.059
